The KEGG photosynthesis pathway map for T
The Combination of RNA and Protein Profiling Reveals the Response to Nitrogen Depletion in Thalassiosira pseudonana. Jianbo Jian, et al. Sci Rep. 2017;7:8989. PMC5566445, F3

The KEGG photosynthesis pathway map for T. pseudonana during N depletion compared to N replete conditions (ND vs. NR). The KEGG photosynthesis pathway map can be found online at http://www.kegg.jp/pathway/map00195. The light green boxes indicate the genes were down-regulated and up-expressed (red boxes). The highlighted in red indicate the protein represent up-expressed and down-expressed (green word). The detail fold-change and annotation of these genes were summarized in Table and Dataset .
